BioModels MODEL1112100000: Jönsson2005_WUSCHELexpression_ShootApicalMeristem (part 29 of 29)

Publication: PMID 15961462

This is a Systems Biology Markup Language (SBML) file, generated by MathSBML 2.5.13 (4 May 2006) 13-May-2006 20:05:11.205513. SBML is a form of XML, and most XML files will not display properly in an internet browser. To view the contents of an XML file use the "Page Source" or equivalent button on you browser.

4136. Diffusion of B from Cell 249 to Cell 250: Brusselator Variable B in Cell 249 [Cell 249] => Brusselator Variable B in Cell 250 [Cell 250]
   rate = (B_249 + (-1) * B_250) * Db
4137. Diffusion of B from Cell 250 to Cell 252: Brusselator Variable B in Cell 250 [Cell 250] => Brusselator Variable B in Cell 252 [Cell 252]
   rate = (B_250 + (-1) * B_252) * Db
4138. Diffusion of B from Cell 251 to Cell 253: Brusselator Variable B in Cell 251 [Cell 251] => Brusselator Variable B in Cell 253 [Cell 253]
   rate = (B_251 + (-1) * B_253) * Db
4139. Diffusion of B from Cell 252 to Cell 253: Brusselator Variable B in Cell 252 [Cell 252] => Brusselator Variable B in Cell 253 [Cell 253]
   rate = (B_252 + (-1) * B_253) * Db

Functions
- Sigma(x) = 1/2 * (x * ((x^2 + 1)^(1/2))^(-1) + 1)

Parameters
ky = 0.2; dy = 0.1; Dy = 0.1; kD = 3; tauw = 10; dw = 0.1; hw = 0; Twy = -20; Twa = 0.5; a = 0.1; b = 0.2; beta = 0.1
c = 0.1; d = 0.01; Da = 0.1; Db = 1.5; x_1 (x coordinate of nuclues of Cell 1) = 34.8; x_2 (x coordinate of nuclues of Cell 2) = 35.96; x_3 (x coordinate of nuclues of Cell 3) = 36.54; x_4 (x coordinate of nuclues of Cell 4) = 37.12; x_5 (x coordinate of nuclues of Cell 5) = 38.28; x_6 (x coordinate of nuclues of Cell 6) = 38.86; x_7 (x coordinate of nuclues of Cell 7) = 38.86; x_8 (x coordinate of nuclues of Cell 8) = 40.02
x_9 (x coordinate of nuclues of Cell 9) = 40.6; x_10 (x coordinate of nuclues of Cell 10) = 40.6; x_11 (x coordinate of nuclues of Cell 11) = 41.18; x_12 (x coordinate of nuclues of Cell 12) = 42.34; x_13 (x coordinate of nuclues of Cell 13) = 42.34; x_14 (x coordinate of nuclues of Cell 14) = 42.34; x_15 (x coordinate of nuclues of Cell 15) = 42.92; x_16 (x coordinate of nuclues of Cell 16) = 43.5; x_17 (x coordinate of nuclues of Cell 17) = 44.08; x_18 (x coordinate of nuclues of Cell 18) = 44.08; x_19 (x coordinate of nuclues of Cell 19) = 44.08; x_20 (x coordinate of nuclues of Cell 20) = 44.08
x_21 (x coordinate of nuclues of Cell 21) = 44.08; x_22 (x coordinate of nuclues of Cell 22) = 44.66; x_23 (x coordinate of nuclues of Cell 23) = 44.66; x_24 (x coordinate of nuclues of Cell 24) = 45.24; x_25 (x coordinate of nuclues of Cell 25) = 45.24; x_26 (x coordinate of nuclues of Cell 26) = 45.24; x_27 (x coordinate of nuclues of Cell 27) = 45.82; x_28 (x coordinate of nuclues of Cell 28) = 45.82; x_29 (x coordinate of nuclues of Cell 29) = 46.4; x_30 (x coordinate of nuclues of Cell 30) = 46.98; x_31 (x coordinate of nuclues of Cell 31) = 46.98; x_32 (x coordinate of nuclues of Cell 32) = 46.98
x_33 (x coordinate of nuclues of Cell 33) = 47.56; x_34 (x coordinate of nuclues of Cell 34) = 47.56; x_35 (x coordinate of nuclues of Cell 35) = 47.56; x_36 (x coordinate of nuclues of Cell 36) = 47.56; x_37 (x coordinate of nuclues of Cell 37) = 48.14; x_38 (x coordinate of nuclues of Cell 38) = 48.14; x_39 (x coordinate of nuclues of Cell 39) = 48.72; x_40 (x coordinate of nuclues of Cell 40) = 48.72; x_41 (x coordinate of nuclues of Cell 41) = 48.72; x_42 (x coordinate of nuclues of Cell 42) = 49.3; x_43 (x coordinate of nuclues of Cell 43) = 49.88; x_44 (x coordinate of nuclues of Cell 44) = 49.88
x_45 (x coordinate of nuclues of Cell 45) = 50.46; x_46 (x coordinate of nuclues of Cell 46) = 50.46; x_47 (x coordinate of nuclues of Cell 47) = 50.46; x_48 (x coordinate of nuclues of Cell 48) = 50.46; x_49 (x coordinate of nuclues of Cell 49) = 51.04; x_50 (x coordinate of nuclues of Cell 50) = 51.62; x_51 (x coordinate of nuclues of Cell 51) = 51.62; x_52 (x coordinate of nuclues of Cell 52) = 51.62; x_53 (x coordinate of nuclues of Cell 53) = 52.2; x_54 (x coordinate of nuclues of Cell 54) = 52.2; x_55 (x coordinate of nuclues of Cell 55) = 52.2; x_56 (x coordinate of nuclues of Cell 56) = 52.2
x_57 (x coordinate of nuclues of Cell 57) = 52.2; x_58 (x coordinate of nuclues of Cell 58) = 52.2; x_59 (x coordinate of nuclues of Cell 59) = 52.78; x_60 (x coordinate of nuclues of Cell 60) = 52.78; x_61 (x coordinate of nuclues of Cell 61) = 53.36; x_62 (x coordinate of nuclues of Cell 62) = 53.94; x_63 (x coordinate of nuclues of Cell 63) = 53.94; x_64 (x coordinate of nuclues of Cell 64) = 54.52; x_65 (x coordinate of nuclues of Cell 65) = 54.52; x_66 (x coordinate of nuclues of Cell 66) = 54.52; x_67 (x coordinate of nuclues of Cell 67) = 54.52; x_68 (x coordinate of nuclues of Cell 68) = 55.1
x_69 (x coordinate of nuclues of Cell 69) = 55.1; x_70 (x coordinate of nuclues of Cell 70) = 55.68; x_71 (x coordinate of nuclues of Cell 71) = 55.68; x_72 (x coordinate of nuclues of Cell 72) = 55.68; x_73 (x coordinate of nuclues of Cell 73) = 55.68; x_74 (x coordinate of nuclues of Cell 74) = 56.26; x_75 (x coordinate of nuclues of Cell 75) = 56.26; x_76 (x coordinate of nuclues of Cell 76) = 56.26; x_77 (x coordinate of nuclues of Cell 77) = 56.26; x_78 (x coordinate of nuclues of Cell 78) = 56.26; x_79 (x coordinate of nuclues of Cell 79) = 56.84; x_80 (x coordinate of nuclues of Cell 80) = 56.84
x_81 (x coordinate of nuclues of Cell 81) = 56.84; x_82 (x coordinate of nuclues of Cell 82) = 57.42; x_83 (x coordinate of nuclues of Cell 83) = 57.42; x_84 (x coordinate of nuclues of Cell 84) = 57.42; x_85 (x coordinate of nuclues of Cell 85) = 57.42; x_86 (x coordinate of nuclues of Cell 86) = 58; x_87 (x coordinate of nuclues of Cell 87) = 58.58; x_88 (x coordinate of nuclues of Cell 88) = 58.58; x_89 (x coordinate of nuclues of Cell 89) = 59.16; x_90 (x coordinate of nuclues of Cell 90) = 59.16; x_91 (x coordinate of nuclues of Cell 91) = 59.16; x_92 (x coordinate of nuclues of Cell 92) = 59.16
x_93 (x coordinate of nuclues of Cell 93) = 59.74; x_94 (x coordinate of nuclues of Cell 94) = 59.74; x_95 (x coordinate of nuclues of Cell 95) = 59.74; x_96 (x coordinate of nuclues of Cell 96) = 60.32; x_97 (x coordinate of nuclues of Cell 97) = 60.32; x_98 (x coordinate of nuclues of Cell 98) = 60.32; x_99 (x coordinate of nuclues of Cell 99) = 60.32; x_100 (x coordinate of nuclues of Cell 100) = 61.48; x_101 (x coordinate of nuclues of Cell 101) = 61.48; x_102 (x coordinate of nuclues of Cell 102) = 61.48; x_103 (x coordinate of nuclues of Cell 103) = 61.48; x_104 (x coordinate of nuclues of Cell 104) = 62.06
x_105 (x coordinate of nuclues of Cell 105) = 62.06; x_106 (x coordinate of nuclues of Cell 106) = 62.06; x_107 (x coordinate of nuclues of Cell 107) = 62.06; x_108 (x coordinate of nuclues of Cell 108) = 62.64; x_109 (x coordinate of nuclues of Cell 109) = 62.64; x_110 (x coordinate of nuclues of Cell 110) = 62.64; x_111 (x coordinate of nuclues of Cell 111) = 62.64; x_112 (x coordinate of nuclues of Cell 112) = 63.8; x_113 (x coordinate of nuclues of Cell 113) = 64.38; x_114 (x coordinate of nuclues of Cell 114) = 64.38; x_115 (x coordinate of nuclues of Cell 115) = 64.38; x_116 (x coordinate of nuclues of Cell 116) = 64.38
x_117 (x coordinate of nuclues of Cell 117) = 64.38; x_118 (x coordinate of nuclues of Cell 118) = 64.38; x_119 (x coordinate of nuclues of Cell 119) = 64.38; x_120 (x coordinate of nuclues of Cell 120) = 64.38; x_121 (x coordinate of nuclues of Cell 121) = 64.38; x_122 (x coordinate of nuclues of Cell 122) = 64.38; x_123 (x coordinate of nuclues of Cell 123) = 65.54; x_124 (x coordinate of nuclues of Cell 124) = 65.54; x_125 (x coordinate of nuclues of Cell 125) = 65.54; x_126 (x coordinate of nuclues of Cell 126) = 65.54; x_127 (x coordinate of nuclues of Cell 127) = 66.12; x_128 (x coordinate of nuclues of Cell 128) = 66.12
x_129 (x coordinate of nuclues of Cell 129) = 66.12; x_130 (x coordinate of nuclues of Cell 130) = 66.7; x_131 (x coordinate of nuclues of Cell 131) = 66.7; x_132 (x coordinate of nuclues of Cell 132) = 67.86; x_133 (x coordinate of nuclues of Cell 133) = 67.86; x_134 (x coordinate of nuclues of Cell 134) = 68.44; x_135 (x coordinate of nuclues of Cell 135) = 68.44; x_136 (x coordinate of nuclues of Cell 136) = 68.44; x_137 (x coordinate of nuclues of Cell 137) = 68.44; x_138 (x coordinate of nuclues of Cell 138) = 69.02; x_139 (x coordinate of nuclues of Cell 139) = 69.02; x_140 (x coordinate of nuclues of Cell 140) = 69.6
x_141 (x coordinate of nuclues of Cell 141) = 70.18; x_142 (x coordinate of nuclues of Cell 142) = 70.18; x_143 (x coordinate of nuclues of Cell 143) = 70.18; x_144 (x coordinate of nuclues of Cell 144) = 70.18; x_145 (x coordinate of nuclues of Cell 145) = 70.76; x_146 (x coordinate of nuclues of Cell 146) = 70.76; x_147 (x coordinate of nuclues of Cell 147) = 70.76; x_148 (x coordinate of nuclues of Cell 148) = 70.76; x_149 (x coordinate of nuclues of Cell 149) = 70.76; x_150 (x coordinate of nuclues of Cell 150) = 70.76; x_151 (x coordinate of nuclues of Cell 151) = 71.34; x_152 (x coordinate of nuclues of Cell 152) = 72.5
x_153 (x coordinate of nuclues of Cell 153) = 72.5; x_154 (x coordinate of nuclues of Cell 154) = 72.5; x_155 (x coordinate of nuclues of Cell 155) = 72.5; x_156 (x coordinate of nuclues of Cell 156) = 73.08; x_157 (x coordinate of nuclues of Cell 157) = 73.08; x_158 (x coordinate of nuclues of Cell 158) = 73.66; x_159 (x coordinate of nuclues of Cell 159) = 73.66; x_160 (x coordinate of nuclues of Cell 160) = 74.24; x_161 (x coordinate of nuclues of Cell 161) = 74.24; x_162 (x coordinate of nuclues of Cell 162) = 74.24; x_163 (x coordinate of nuclues of Cell 163) = 74.24; x_164 (x coordinate of nuclues of Cell 164) = 74.82
x_165 (x coordinate of nuclues of Cell 165) = 74.82; x_166 (x coordinate of nuclues of Cell 166) = 75.4; x_167 (x coordinate of nuclues of Cell 167) = 75.4; x_168 (x coordinate of nuclues of Cell 168) = 75.4; x_169 (x coordinate of nuclues of Cell 169) = 75.4; x_170 (x coordinate of nuclues of Cell 170) = 75.4; x_171 (x coordinate of nuclues of Cell 171) = 75.4; x_172 (x coordinate of nuclues of Cell 172) = 75.98; x_173 (x coordinate of nuclues of Cell 173) = 75.98; x_174 (x coordinate of nuclues of Cell 174) = 76.56; x_175 (x coordinate of nuclues of Cell 175) = 77.72; x_176 (x coordinate of nuclues of Cell 176) = 78.3
x_177 (x coordinate of nuclues of Cell 177) = 78.3; x_178 (x coordinate of nuclues of Cell 178) = 78.88; x_179 (x coordinate of nuclues of Cell 179) = 78.88; x_180 (x coordinate of nuclues of Cell 180) = 78.88; x_181 (x coordinate of nuclues of Cell 181) = 78.88; x_182 (x coordinate of nuclues of Cell 182) = 78.88; x_183 (x coordinate of nuclues of Cell 183) = 79.46; x_184 (x coordinate of nuclues of Cell 184) = 79.46; x_185 (x coordinate of nuclues of Cell 185) = 80.04; x_186 (x coordinate of nuclues of Cell 186) = 80.04; x_187 (x coordinate of nuclues of Cell 187) = 80.04; x_188 (x coordinate of nuclues of Cell 188) = 80.62
x_189 (x coordinate of nuclues of Cell 189) = 80.62; x_190 (x coordinate of nuclues of Cell 190) = 81.2; x_191 (x coordinate of nuclues of Cell 191) = 81.2; x_192 (x coordinate of nuclues of Cell 192) = 81.2; x_193 (x coordinate of nuclues of Cell 193) = 81.2; x_194 (x coordinate of nuclues of Cell 194) = 81.2; x_195 (x coordinate of nuclues of Cell 195) = 81.78; x_196 (x coordinate of nuclues of Cell 196) = 81.78; x_197 (x coordinate of nuclues of Cell 197) = 82.36; x_198 (x coordinate of nuclues of Cell 198) = 82.36; x_199 (x coordinate of nuclues of Cell 199) = 82.36; x_200 (x coordinate of nuclues of Cell 200) = 82.36
x_201 (x coordinate of nuclues of Cell 201) = 82.94; x_202 (x coordinate of nuclues of Cell 202) = 82.94; x_203 (x coordinate of nuclues of Cell 203) = 83.52; x_204 (x coordinate of nuclues of Cell 204) = 83.52; x_205 (x coordinate of nuclues of Cell 205) = 85.26; x_206 (x coordinate of nuclues of Cell 206) = 85.26; x_207 (x coordinate of nuclues of Cell 207) = 85.84; x_208 (x coordinate of nuclues of Cell 208) = 86.42; x_209 (x coordinate of nuclues of Cell 209) = 86.42; x_210 (x coordinate of nuclues of Cell 210) = 86.42; x_211 (x coordinate of nuclues of Cell 211) = 86.42; x_212 (x coordinate of nuclues of Cell 212) = 87
x_213 (x coordinate of nuclues of Cell 213) = 87; x_214 (x coordinate of nuclues of Cell 214) = 87; x_215 (x coordinate of nuclues of Cell 215) = 87.58; x_216 (x coordinate of nuclues of Cell 216) = 87.58; x_217 (x coordinate of nuclues of Cell 217) = 87.58; x_218 (x coordinate of nuclues of Cell 218) = 88.16; x_219 (x coordinate of nuclues of Cell 219) = 88.74; x_220 (x coordinate of nuclues of Cell 220) = 89.32; x_221 (x coordinate of nuclues of Cell 221) = 89.32; x_222 (x coordinate of nuclues of Cell 222) = 89.9; x_223 (x coordinate of nuclues of Cell 223) = 90.48; x_224 (x coordinate of nuclues of Cell 224) = 90.48
x_225 (x coordinate of nuclues of Cell 225) = 91.06; x_226 (x coordinate of nuclues of Cell 226) = 91.64; x_227 (x coordinate of nuclues of Cell 227) = 92.22; x_228 (x coordinate of nuclues of Cell 228) = 92.22; x_229 (x coordinate of nuclues of Cell 229) = 92.8; x_230 (x coordinate of nuclues of Cell 230) = 93.38; x_231 (x coordinate of nuclues of Cell 231) = 93.38; x_232 (x coordinate of nuclues of Cell 232) = 93.96; x_233 (x coordinate of nuclues of Cell 233) = 94.54; x_234 (x coordinate of nuclues of Cell 234) = 95.12; x_235 (x coordinate of nuclues of Cell 235) = 95.7; x_236 (x coordinate of nuclues of Cell 236) = 95.7
x_237 (x coordinate of nuclues of Cell 237) = 96.28; x_238 (x coordinate of nuclues of Cell 238) = 96.28; x_239 (x coordinate of nuclues of Cell 239) = 96.86; x_240 (x coordinate of nuclues of Cell 240) = 96.86; x_241 (x coordinate of nuclues of Cell 241) = 97.44; x_242 (x coordinate of nuclues of Cell 242) = 98.02; x_243 (x coordinate of nuclues of Cell 243) = 98.02; x_244 (x coordinate of nuclues of Cell 244) = 98.02; x_245 (x coordinate of nuclues of Cell 245) = 99.18; x_246 (x coordinate of nuclues of Cell 246) = 99.76; x_247 (x coordinate of nuclues of Cell 247) = 100.34; x_248 (x coordinate of nuclues of Cell 248) = 100.92
x_249 (x coordinate of nuclues of Cell 249) = 101.5; x_250 (x coordinate of nuclues of Cell 250) = 102.66; x_251 (x coordinate of nuclues of Cell 251) = 102.66; x_252 (x coordinate of nuclues of Cell 252) = 104.4; x_253 (x coordinate of nuclues of Cell 253) = 104.4; y_1 (y coordinate of nuclues of Cell 1) = 55.68; y_2 (y coordinate of nuclues of Cell 2) = 59.74; y_3 (y coordinate of nuclues of Cell 3) = 51.04; y_4 (y coordinate of nuclues of Cell 4) = 64.96; y_5 (y coordinate of nuclues of Cell 5) = 62.06; y_6 (y coordinate of nuclues of Cell 6) = 45.82; y_7 (y coordinate of nuclues of Cell 7) = 50.46
y_8 (y coordinate of nuclues of Cell 8) = 56.84; y_9 (y coordinate of nuclues of Cell 9) = 66.12; y_10 (y coordinate of nuclues of Cell 10) = 71.34; y_11 (y coordinate of nuclues of Cell 11) = 48.72; y_12 (y coordinate of nuclues of Cell 12) = 40.6; y_13 (y coordinate of nuclues of Cell 13) = 53.94; y_14 (y coordinate of nuclues of Cell 14) = 62.06; y_15 (y coordinate of nuclues of Cell 15) = 92.8; y_16 (y coordinate of nuclues of Cell 16) = 36.54; y_17 (y coordinate of nuclues of Cell 17) = 57.42; y_18 (y coordinate of nuclues of Cell 18) = 69.6; y_19 (y coordinate of nuclues of Cell 19) = 80.62
y_20 (y coordinate of nuclues of Cell 20) = 86.42; y_21 (y coordinate of nuclues of Cell 21) = 99.76; y_22 (y coordinate of nuclues of Cell 22) = 43.5; y_23 (y coordinate of nuclues of Cell 23) = 59.74; y_24 (y coordinate of nuclues of Cell 24) = 44.08; y_25 (y coordinate of nuclues of Cell 25) = 48.14; y_26 (y coordinate of nuclues of Cell 26) = 49.3; y_27 (y coordinate of nuclues of Cell 27) = 65.54; y_28 (y coordinate of nuclues of Cell 28) = 73.66; y_29 (y coordinate of nuclues of Cell 29) = 97.44; y_30 (y coordinate of nuclues of Cell 30) = 35.96; y_31 (y coordinate of nuclues of Cell 31) = 68.44
y_32 (y coordinate of nuclues of Cell 32) = 77.14; y_33 (y coordinate of nuclues of Cell 33) = 64.38; y_34 (y coordinate of nuclues of Cell 34) = 88.74; y_35 (y coordinate of nuclues of Cell 35) = 94.54; y_36 (y coordinate of nuclues of Cell 36) = 104.4; y_37 (y coordinate of nuclues of Cell 37) = 43.5; y_38 (y coordinate of nuclues of Cell 38) = 79.46; y_39 (y coordinate of nuclues of Cell 39) = 50.46; y_40 (y coordinate of nuclues of Cell 40) = 82.94; y_41 (y coordinate of nuclues of Cell 41) = 89.32; y_42 (y coordinate of nuclues of Cell 42) = 109.04; y_43 (y coordinate of nuclues of Cell 43) = 38.28
y_44 (y coordinate of nuclues of Cell 44) = 73.66; y_45 (y coordinate of nuclues of Cell 45) = 63.8; y_46 (y coordinate of nuclues of Cell 46) = 67.86; y_47 (y coordinate of nuclues of Cell 47) = 102.08; y_48 (y coordinate of nuclues of Cell 48) = 106.72; y_49 (y coordinate of nuclues of Cell 49) = 100.92; y_50 (y coordinate of nuclues of Cell 50) = 33.06; y_51 (y coordinate of nuclues of Cell 51) = 85.84; y_52 (y coordinate of nuclues of Cell 52) = 87; y_53 (y coordinate of nuclues of Cell 53) = 53.94; y_54 (y coordinate of nuclues of Cell 54) = 59.16; y_55 (y coordinate of nuclues of Cell 55) = 72.5
y_56 (y coordinate of nuclues of Cell 56) = 80.62; y_57 (y coordinate of nuclues of Cell 57) = 96.86; y_58 (y coordinate of nuclues of Cell 58) = 111.94; y_59 (y coordinate of nuclues of Cell 59) = 44.66; y_60 (y coordinate of nuclues of Cell 60) = 92.22; y_61 (y coordinate of nuclues of Cell 61) = 34.22; y_62 (y coordinate of nuclues of Cell 62) = 80.04; y_63 (y coordinate of nuclues of Cell 63) = 104.4; y_64 (y coordinate of nuclues of Cell 64) = 37.7; y_65 (y coordinate of nuclues of Cell 65) = 46.98; y_66 (y coordinate of nuclues of Cell 66) = 75.4; y_67 (y coordinate of nuclues of Cell 67) = 77.14
y_68 (y coordinate of nuclues of Cell 68) = 68.44; y_69 (y coordinate of nuclues of Cell 69) = 69.02; y_70 (y coordinate of nuclues of Cell 70) = 52.78; y_71 (y coordinate of nuclues of Cell 71) = 81.78; y_72 (y coordinate of nuclues of Cell 72) = 88.16; y_73 (y coordinate of nuclues of Cell 73) = 105.56; y_74 (y coordinate of nuclues of Cell 74) = 58; y_75 (y coordinate of nuclues of Cell 75) = 64.96; y_76 (y coordinate of nuclues of Cell 76) = 100.34; y_77 (y coordinate of nuclues of Cell 77) = 109.62; y_78 (y coordinate of nuclues of Cell 78) = 114.26; y_79 (y coordinate of nuclues of Cell 79) = 78.3
y_80 (y coordinate of nuclues of Cell 80) = 89.9; y_81 (y coordinate of nuclues of Cell 81) = 96.86; y_82 (y coordinate of nuclues of Cell 82) = 29.58; y_83 (y coordinate of nuclues of Cell 83) = 39.44; y_84 (y coordinate of nuclues of Cell 84) = 83.52; y_85 (y coordinate of nuclues of Cell 85) = 95.12; y_86 (y coordinate of nuclues of Cell 86) = 73.08; y_87 (y coordinate of nuclues of Cell 87) = 42.92; y_88 (y coordinate of nuclues of Cell 88) = 93.96; y_89 (y coordinate of nuclues of Cell 89) = 31.9; y_90 (y coordinate of nuclues of Cell 90) = 62.06; y_91 (y coordinate of nuclues of Cell 91) = 74.24
y_92 (y coordinate of nuclues of Cell 92) = 106.72; y_93 (y coordinate of nuclues of Cell 93) = 56.84; y_94 (y coordinate of nuclues of Cell 94) = 68.44; y_95 (y coordinate of nuclues of Cell 95) = 99.18; y_96 (y coordinate of nuclues of Cell 96) = 33.64; y_97 (y coordinate of nuclues of Cell 97) = 51.04; y_98 (y coordinate of nuclues of Cell 98) = 70.18; y_99 (y coordinate of nuclues of Cell 99) = 77.72; y_100 (y coordinate of nuclues of Cell 100) = 44.66; y_101 (y coordinate of nuclues of Cell 101) = 81.2; y_102 (y coordinate of nuclues of Cell 102) = 88.16; y_103 (y coordinate of nuclues of Cell 103) = 107.88
y_104 (y coordinate of nuclues of Cell 104) = 52.78; y_105 (y coordinate of nuclues of Cell 105) = 58.58; y_106 (y coordinate of nuclues of Cell 106) = 72.5; y_107 (y coordinate of nuclues of Cell 107) = 112.52; y_108 (y coordinate of nuclues of Cell 108) = 64.96; y_109 (y coordinate of nuclues of Cell 109) = 85.26; y_110 (y coordinate of nuclues of Cell 110) = 91.06; y_111 (y coordinate of nuclues of Cell 111) = 104.98; y_112 (y coordinate of nuclues of Cell 112) = 93.38; y_113 (y coordinate of nuclues of Cell 113) = 29.58; y_114 (y coordinate of nuclues of Cell 114) = 44.66; y_115 (y coordinate of nuclues of Cell 115) = 57.42
y_116 (y coordinate of nuclues of Cell 116) = 63.22; y_117 (y coordinate of nuclues of Cell 117) = 66.7; y_118 (y coordinate of nuclues of Cell 118) = 75.4; y_119 (y coordinate of nuclues of Cell 119) = 79.46; y_120 (y coordinate of nuclues of Cell 120) = 98.02; y_121 (y coordinate of nuclues of Cell 121) = 103.24; y_122 (y coordinate of nuclues of Cell 122) = 115.42; y_123 (y coordinate of nuclues of Cell 123) = 35.38; y_124 (y coordinate of nuclues of Cell 124) = 49.3; y_125 (y coordinate of nuclues of Cell 125) = 71.92; y_126 (y coordinate of nuclues of Cell 126) = 99.18; y_127 (y coordinate of nuclues of Cell 127) = 31.9
y_128 (y coordinate of nuclues of Cell 128) = 52.78; y_129 (y coordinate of nuclues of Cell 129) = 88.74; y_130 (y coordinate of nuclues of Cell 130) = 53.94; y_131 (y coordinate of nuclues of Cell 131) = 82.36; y_132 (y coordinate of nuclues of Cell 132) = 40.6; y_133 (y coordinate of nuclues of Cell 133) = 88.74; y_134 (y coordinate of nuclues of Cell 134) = 30.74; y_135 (y coordinate of nuclues of Cell 135) = 77.72; y_136 (y coordinate of nuclues of Cell 136) = 107.88; y_137 (y coordinate of nuclues of Cell 137) = 109.62; y_138 (y coordinate of nuclues of Cell 138) = 100.34; y_139 (y coordinate of nuclues of Cell 139) = 104.4
y_140 (y coordinate of nuclues of Cell 140) = 50.46; y_141 (y coordinate of nuclues of Cell 141) = 37.12; y_142 (y coordinate of nuclues of Cell 142) = 58.58; y_143 (y coordinate of nuclues of Cell 143) = 62.06; y_144 (y coordinate of nuclues of Cell 144) = 91.64; y_145 (y coordinate of nuclues of Cell 145) = 45.82; y_146 (y coordinate of nuclues of Cell 146) = 58; y_147 (y coordinate of nuclues of Cell 147) = 78.88; y_148 (y coordinate of nuclues of Cell 148) = 86.42; y_149 (y coordinate of nuclues of Cell 149) = 95.7; y_150 (y coordinate of nuclues of Cell 150) = 113.1; y_151 (y coordinate of nuclues of Cell 151) = 62.06
y_152 (y coordinate of nuclues of Cell 152) = 27.26; y_153 (y coordinate of nuclues of Cell 153) = 31.32; y_154 (y coordinate of nuclues of Cell 154) = 66.7; y_155 (y coordinate of nuclues of Cell 155) = 75.4; y_156 (y coordinate of nuclues of Cell 156) = 52.78; y_157 (y coordinate of nuclues of Cell 157) = 104.98; y_158 (y coordinate of nuclues of Cell 158) = 82.94; y_159 (y coordinate of nuclues of Cell 159) = 106.14; y_160 (y coordinate of nuclues of Cell 160) = 52.78; y_161 (y coordinate of nuclues of Cell 161) = 58; y_162 (y coordinate of nuclues of Cell 162) = 70.76; y_163 (y coordinate of nuclues of Cell 163) = 97.44
y_164 (y coordinate of nuclues of Cell 164) = 39.44; y_165 (y coordinate of nuclues of Cell 165) = 92.8; y_166 (y coordinate of nuclues of Cell 166) = 65.54; y_167 (y coordinate of nuclues of Cell 167) = 80.62; y_168 (y coordinate of nuclues of Cell 168) = 86.42; y_169 (y coordinate of nuclues of Cell 169) = 88.16; y_170 (y coordinate of nuclues of Cell 170) = 101.5; y_171 (y coordinate of nuclues of Cell 171) = 110.2; y_172 (y coordinate of nuclues of Cell 172) = 29.58; y_173 (y coordinate of nuclues of Cell 173) = 75.98; y_174 (y coordinate of nuclues of Cell 174) = 80.04; y_175 (y coordinate of nuclues of Cell 175) = 64.38
y_176 (y coordinate of nuclues of Cell 176) = 35.96; y_177 (y coordinate of nuclues of Cell 177) = 92.22; y_178 (y coordinate of nuclues of Cell 178) = 26.68; y_179 (y coordinate of nuclues of Cell 179) = 85.26; y_180 (y coordinate of nuclues of Cell 180) = 97.44; y_181 (y coordinate of nuclues of Cell 181) = 102.08; y_182 (y coordinate of nuclues of Cell 182) = 107.88; y_183 (y coordinate of nuclues of Cell 183) = 69.02; y_184 (y coordinate of nuclues of Cell 184) = 73.08; y_185 (y coordinate of nuclues of Cell 185) = 31.9; y_186 (y coordinate of nuclues of Cell 186) = 55.1; y_187 (y coordinate of nuclues of Cell 187) = 80.62
y_188 (y coordinate of nuclues of Cell 188) = 49.3; y_189 (y coordinate of nuclues of Cell 189) = 77.72; y_190 (y coordinate of nuclues of Cell 190) = 58.58; y_191 (y coordinate of nuclues of Cell 191) = 84.68; y_192 (y coordinate of nuclues of Cell 192) = 88.16; y_193 (y coordinate of nuclues of Cell 193) = 89.32; y_194 (y coordinate of nuclues of Cell 194) = 92.8; y_195 (y coordinate of nuclues of Cell 195) = 69.6; y_196 (y coordinate of nuclues of Cell 196) = 99.76; y_197 (y coordinate of nuclues of Cell 197) = 36.54; y_198 (y coordinate of nuclues of Cell 198) = 53.94; y_199 (y coordinate of nuclues of Cell 199) = 65.54
y_200 (y coordinate of nuclues of Cell 200) = 104.98; y_201 (y coordinate of nuclues of Cell 201) = 42.34; y_202 (y coordinate of nuclues of Cell 202) = 75.4; y_203 (y coordinate of nuclues of Cell 203) = 29; y_204 (y coordinate of nuclues of Cell 204) = 94.54; y_205 (y coordinate of nuclues of Cell 205) = 81.2; y_206 (y coordinate of nuclues of Cell 206) = 89.32; y_207 (y coordinate of nuclues of Cell 207) = 62.64; y_208 (y coordinate of nuclues of Cell 208) = 32.48; y_209 (y coordinate of nuclues of Cell 209) = 38.28; y_210 (y coordinate of nuclues of Cell 210) = 76.56; y_211 (y coordinate of nuclues of Cell 211) = 100.92
y_212 (y coordinate of nuclues of Cell 212) = 63.8; y_213 (y coordinate of nuclues of Cell 213) = 72.5; y_214 (y coordinate of nuclues of Cell 214) = 96.86; y_215 (y coordinate of nuclues of Cell 215) = 56.84; y_216 (y coordinate of nuclues of Cell 216) = 85.26; y_217 (y coordinate of nuclues of Cell 217) = 92.8; y_218 (y coordinate of nuclues of Cell 218) = 46.4; y_219 (y coordinate of nuclues of Cell 219) = 27.84; y_220 (y coordinate of nuclues of Cell 220) = 42.34; y_221 (y coordinate of nuclues of Cell 221) = 89.9; y_222 (y coordinate of nuclues of Cell 222) = 69.02; y_223 (y coordinate of nuclues of Cell 223) = 67.86
y_224 (y coordinate of nuclues of Cell 224) = 71.34; y_225 (y coordinate of nuclues of Cell 225) = 78.88; y_226 (y coordinate of nuclues of Cell 226) = 33.64; y_227 (y coordinate of nuclues of Cell 227) = 37.7; y_228 (y coordinate of nuclues of Cell 228) = 48.72; y_229 (y coordinate of nuclues of Cell 229) = 42.92; y_230 (y coordinate of nuclues of Cell 230) = 62.06; y_231 (y coordinate of nuclues of Cell 231) = 71.34; y_232 (y coordinate of nuclues of Cell 232) = 58; y_233 (y coordinate of nuclues of Cell 233) = 56.84; y_234 (y coordinate of nuclues of Cell 234) = 79.46; y_235 (y coordinate of nuclues of Cell 235) = 53.36
y_236 (y coordinate of nuclues of Cell 236) = 64.38; y_237 (y coordinate of nuclues of Cell 237) = 31.9; y_238 (y coordinate of nuclues of Cell 238) = 66.7; y_239 (y coordinate of nuclues of Cell 239) = 37.12; y_240 (y coordinate of nuclues of Cell 240) = 48.14; y_241 (y coordinate of nuclues of Cell 241) = 53.94; y_242 (y coordinate of nuclues of Cell 242) = 42.92; y_243 (y coordinate of nuclues of Cell 243) = 49.88; y_244 (y coordinate of nuclues of Cell 244) = 72.5; y_245 (y coordinate of nuclues of Cell 245) = 60.32; y_246 (y coordinate of nuclues of Cell 246) = 68.44; y_247 (y coordinate of nuclues of Cell 247) = 48.72
y_248 (y coordinate of nuclues of Cell 248) = 64.38; y_249 (y coordinate of nuclues of Cell 249) = 35.96; y_250 (y coordinate of nuclues of Cell 250) = 40.6; y_251 (y coordinate of nuclues of Cell 251) = 55.68; y_252 (y coordinate of nuclues of Cell 252) = 46.98; y_253 (y coordinate of nuclues of Cell 253) = 52.78